interleukin 17 receptor A
KEGG ortholog K05164
Symbol: IL17RA, CD217

Pathways:
* Cytokine-cytokine receptor interaction (map04060)
* IL-17 signaling pathway (map04657)
* Alcoholic liver disease (map04936)

Diseases:
* Chronic mucocutaneous candidiasis (H01109)

Functional classification:
* KEGG Orthology (KO) > Brite Hierarchies > Protein families: signaling and cellular processes > Cytokine receptors
* KEGG Orthology (KO) > Brite Hierarchies > Protein families: signaling and cellular processes > CD molecules
* Cytokine receptors > Interleukin receptor families > IL17 receptor family
* CD molecules > Proteins

Genes in model organisms:
* Homo sapiens (human): IL17RA
* Mus musculus (house mouse): Il17ra
* Rattus norvegicus (rat): Il17ra
* Danio rerio (zebrafish): LOC100005924, il17ra1a

Cross-references:
* GO: 0030368

References:
* Yao Z et al. Molecular characterization of the human interleukin (IL)-17 receptor. Cytokine 9:794-800 (1997) PMID:9367539
* Gaffen SL. Recent advances in the IL-17 cytokine family. Curr Opin Immunol 23:613-9 (2011) doi:10.1016/j.coi.2011.07.006
